Olprinone (INN)
KEGG drug D08294

Properties
  Formula: C14H10N4O
  Exact mass: 250.0855
  Mol weight: 250.26

Efficacy
  Cardiotonic, Phosphodiesterase 3 inhibitor

Targets
  PDE3

Pathways of the targets
  Purine metabolism (hsa00230)

Interactions
  Drug interaction

Class
  Cardiovascular agent
  DG01703  Cardiotonic
  DG01757  Amrinone type cardiotonic
  DG01507  Phosphodiesterase III inhibitor
  DG01757  Amrinone type cardiotonic

Classification
  Drug groups > Cardiovascular agent > DG01703  Cardiotonic > DG01757  Amrinone type cardiotonic > DG01396  Olprinone
  Drug groups > Cardiovascular agent > DG01507  Phosphodiesterase III inhibitor > DG01757  Amrinone type cardiotonic > DG01396  Olprinone
  Target-based classification of drugs > Enzymes > Hydrolases (EC3) > Phosphodiesterases > PDE3

Comment
  Amrinone derivative
  Chemical structure group: DG01396
  Product (DG01396): D02042<JP>

Cross-references
  CAS: 106730-54-5
  PubChem: 96024981
  LigandBox: D08294
  NIKKAJI: J395.965A
